capsaicin biosynthesis

Organisms with evidence: Capsicum, Capsicum annuum, Capsicum chinense, Capsicum frutescens
Source: PlantCyc 17.0

Identifier: PWY-5710
Pathway class: Alkaloid Biosynthesis
Expected taxonomic range: Solanaceae
References: PMID 15918882, 16938870, 12810854, 10764638, 11387594

Summary:
The pungency in food flavored with chilli or hot peppers comes from phenolic alkaloids called capsaicinoids. These are exclusively produced in fruits of plants belonging to the Capsicum genus. A quarter of the world consumes hot peppers in some form daily [PMID 16938870]. Structurally capsaicinoids have a common aromatic moiety, vanillylamine and variable lengths of short chain fatty acids that also differ in the degree of unsaturation. The accumulation of capsaicinoids is strictly correlated with developental stages of the fruit and usually spans the ripening stages after fruit size increase has ceased. The capsaicinoids are localized in the epidermal cells of the fruit placenta [PMID 12810854]. Pungency differs considerably in species ranging from very hot to sweet peppers and has a positive relation with amount of critical capsaicinoids biosynthetic gene expression [PMID 12810854], capsaicin and dihydrocapsaicin are the most common types, other naturally occurring capsaicinoids include nordihydrocapsacin, homodihydrocapsaicin, homocapsaicin, norcapsaicin, and nornorcapsaicin differing in fatty acid chain length (n=7-10). The pathway leading to capsaicin formation has two distinct arms, one that contributes the fatty acid moiety, usually from an amino acid like valine and the other is a aromatic component that is derived from the monolignol biosynthesis. The initial steps of monolignol biosynthesis is similar to ones in other plants that give rise to a number of metabolic intermediates, but the steps from ferulate to vanillylamine production is unique to Capsicum. Vanilloid receptor (VR1) is responsible for the perception of these compounds, birds the main dispersal agent of Capsicum seeds lack a functional VR1. In humans, the VR1 is involved in the pain sensing pathways [PMID 10764638] and capsaicins have been used as analgesics and are an effective treatment against nerve pain and arthritis [PMID 11387594].

Reactions in order:
1. S-adenosyl-L-methionine + (E)-caffeoyl-CoA => H+ + feruloyl-CoA + S-adenosyl-L-homocysteine (EC 2.1.1.104)
   enzyme: caffeoyl-CoA 3-O-methyltransferase [Mesembryanthemum crystallinum], encoded by G-27147; activated by Zn2+, Ca2+, Co2+, Mg2+; inhibited by Cu2+; evidence: PMID 12941960, 18342334. Note: The cDNA encoding for a cation (Mg2+) dependent phenylpropanoid and flavonoid O-methyltransferase (PFOMT) was identified by screening a cDNA library generated from irradiated leaves of Mesembryanthemum crystallinum using the caffeoyl-CoA OMT (CCoAOMT) from Stellaria longipes as probe. The gene was recombinant expressed in E. coli, partially purified and catalytic properties of the enzyme determined. Both partially purified native PFOMT and partially purified heterologous PFOMT were functional characterized and confirmed the promiscuous nature of the enzyme(s) with regard to substrate specificity which distinguishes PFOMT from the other members of the more substrate specific class I OMT's. It could be demonstrated that the recombinant PFOMT catalyzed single as well as dual O-methylation(s) with alternating regio-specificity in dependence on the substrates. However, PFOMT catalyzed O-methylation was restricted to the meta-position of aromatic vicinal dihydroxy groups. PFOMT catalyzed the single O-methylation of the flavonoid quercetin to yield isorhamnetin as well as the phenylpropanoids trans-caffeate, 1-O-caffeoyl-β-D-glucose and caffeoyl-CoA to form ferulate, 1-O-feruloyl-β-D-glucose and feruloyl-CoA, respectively. Especially the O-methylation of 1-O-caffeoyl-β-D-glucose is very unique and had not yet been reported. Furthermore, PFOMT catalyzed dual sequential O-methylations of the flavonoids quercetagetin, myricetin and gossypetin generating quercetagetin 3',6-dimethyl ether, syringetin and gossypetin 3',8-dimethyl ether via corresponding monomethylated intermediates which is also a unique feature of the PFOMT compared to other class I OMT's. The PFOMT has been suggested to form a subclade within the class I OMT's based on its broad substrate acceptance and phylogenetic analysis. Using site-directed mutagenesis, in silico docking experiments and crystalized PFOMT the reason behind the broad substrate range catalyzed by the dimeric PFOMT was found to lay in the structure of the N-terminus and a variable loop near the C-terminus. Only small changes in these two regions transformed the broad substrate specificity of the PFOMT into the narrow substrate specificity of a CCoAOMT.
   enzyme: caffeoyl-CoA O-methyltransferase [Oryza sativa], encoded by ROMT-15; evidence: PMID 16412485, 17943312. Note: The ROMT-15 gene was one of 19 genes an O-methyltransferase (OMT) domain found in the rice genome. It was one of only two class I OMTs, which resemble EC 2.1.1.104, caffeoyl-CoA O-methyltransferase. Real-time PCR showed that the gene was expressed in stem and roots more than in other tissues. The gene was later cloned with as a glutathione S-transferase (GST) tag and expressed in Escherichia coli, and the recombinant protein was purified. Assays with potential substrates showed that the enzyme was active with both trans-caffeoyl-CoA and flavonoids. had the highest activity with 7,8-dihydroxyflavone, followed by myricetin, trans-caffeoyl-CoA, luteolin, tricetin, and 5-hydroxyferulate. The enzyme could not utilize the flavanones (2S)-naringenin, (+)-taxifolin and (2S)-eriodictyol, the flavone apigenin, and the flavonol kaempferol, suggesting that 2,3-double bond and hydroxyl groups at positions 3' and 4' are both required for catalytic activity. When acting on most flavonoids, the enzyme catalyzed a 3'-hydroxylation. However, after acting on tricetin and on myricetin, forming selgin and laricitrin, respectively, the enzyme catalyzed the 5'-hydroxylation of the prduct, forming tricin and syringetin, respectively. This activity is known as EC 2.1.1.175, tricin synthase. Unlike the wheat enzyme EC 2.1.1.169, tricetin 3′,4′,5′-O-trimethyltransferase, the enzyme did not catalyze a third hydroxylation reaction on tricin. The activity of the enzyme is metal-dependent, and Mg2+ is the best cation for catalytic activity, followed by Co2+ and Mn2+.
   enzyme: caffeoyl-CoA O-methyltransferase [Arabidopsis thaliana], encoded by CCoAOMT1 (AT4G34050). Note: Arabidopsis plants accumulate scopoletin, predominantly in roots. The caffeoyl-CoA O-methyltransferase, CCoAOMT1 (At4G34050), is involved in producing the precursor feruloyl-CoA. The amount of scopoletin in CCoAOMT1 mutant plant roots was only 30% of the level in wild-type roots. In an in vitro assay of the recombinant CCoAOMT1, caffeoyl-CoA was shown a good substrate. In contrast, the enzyme activity with caffeic acid was only 5% of the activity with caffeoyl-CoA.
   enzyme: Caffeoyl-CoA O-methyltransferase [Medicago sativa], encoded by CAMT_MEDSA; evidence: PMID 11158530. Note: Transgenic alfalfa plants harboring caffeoyl coenzyme A O-methyltransferase (CCoAOMT) cDNA sequences under control of the bean phenylalanine ammonia-lyase PAL2 promoter were generated and characterized. Strong downregulation of CCoAOMT led to reduced lignin levels, a reduction in G units without reduction in S units, and increases in beta-5 linked dimers of G units. Accumulation of soluble caffeic acid beta-d-glucoside were also determined in CCoAOMT downregulated plants. The results suggest that CCoAOMT does not significantly contribute to the 3-O-methylation step in S lignin biosynthesis in alfalfa.
   enzyme: caffeoyl-CoA 3-O methyltransferase [Coffea canephora], encoded by CCoAOMT1. Note: A cDNA clone was isolated from tissues of C. caenophora. The cDNA was recombinantly expresed in E.coli and the protein was purified by GST tag chromatography. The recombinant protein was shown to be a Caffeoyl-CoA 3-O methyltransferase. The transcript levels peak at the green and yellow stages and falling at the red stage and is expressed in all the tissues examined.
   enzyme: caffeoyl-CoA-O-methyltransferase [Capsicum chinense], encoded by CCoAOMT. Note: A cDNA clone was isolated from habanero Capsicum chinense placenta. Transcript accumulation of CCoAOMT was seen in the placental tissue at three different fruit maturity stages. The molecular weight of the protein was determined at 39.6 kDa and it was shown to catalyze the conversion of (E)-caffeoyl-CoA to feruloyl-CoA.
   enzyme: caffeoyl-CoA O-methyltransferase [Arabidopsis thaliana], encoded by AT1G67990; evidence: PMID 19077165. Note: At1G67990 was expressed in E. coli, purified and analyzed for enzyme activity. The recombinant enzyme was found to catalyze the methylation of caffeoyl-CoA, trihydroxyferuloyl spermidine and tricaffeoyl spermidine. Mono- and di-methylated intermediates were identified, in addition to the tri-methylated products. It is noteworthy that although in vitro enzyme assays detected At1G67990 activity with tricaffeoyl spermidine, there may be other unknown methyltransferases involved in the O-methylation of tricaffeoyl spermidine in vivo. This was indicated in At1G67990 RNAi silenced mutants, where trihydroxyferuloyl spermidine was increasingly accumulated, but no accumulation of tricaffeoyl spermidine was found.
   enzyme: caffeoyl-CoA O-methyltransferase [Arabidopsis thaliana], encoded by AT4G26220; evidence: PMID 23416302, 23644174. Note: The CCoAOMT7 (AT4G26220) gene of Arabidopsis thaliana col belongs to a group of Mg2+-dependent low molecular weight (23–27 kDa) methyltransferases with a preference for caffeoyl coenzyme A esters known as CCoAOMTs. The gene was cloned and functionally expressed in Escherichia coli, and the recombinant protein was purified to homogeneity. The purified protein was able to methylate trans-caffeoyl-CoA as expected, but was much more active with luteolin (3-fold) and quercetin (2-fold). The enzyme was also active with the flavanone (2S)-eriodictyol (at half the activity with trans-caffeoyl-CoA). Rather unusally, the enzyme could methylate this substrate at either the 3' or 4' positions,forming homoeriodictyol and (2S)-hesperetin, respectively. The was used as part of an engineered pathway for the production of scopoletin. The recombinant E. coli strain was able to produce 6.6 mg/L scopoletin in 60 h when 1 mM trans-caffeate was fed, indicating that the enzyme is functional in vivo and can utilize the Escherichia coli endogenous S-adenosyl-L-methionine as the methyl donor.
   enzyme: Caffeoyl coenzyme A O-methyltransferase [Linum usitatissimum], encoded by Lus10019841.g. Note: Caffeoyl coenzyme A O-methyltransferase (CCoAOMT, EC 2.1.1.104) down-regulated-flax (Linum usitatissimum) plants were generated using an antisense strategy and functionally characterized. Chemical analyses (acetyl bromide and thioacidolysis) revealed that the lignin quantity was reduced and that the Syringyl/Guaïacyl (S/G) lignin monomer ratio was modified in the non-condensed lignin fraction of two independent down-regulated lines. In addition UV microspectroscopy also indicated that CCoAOMT down-regulation induced changes in xylem cell-wall structure and the lignin fractions. Recombinant flax CCoAOMT protein was produced and its affinity for different potential substrates evaluated. Results indicated that the preferred substrate was caffeoyl coenzyme A, followed by 5-hydroxyconiferaldehyde suggesting that flax CCoAOMT possesses a small, but probably significant 5' methylating activity, in addition to a more usual 3' methylating activity [PMID 19004632].
2. feruloyl-CoA + H2O => 3-hydroxy-3-(4-hydroxy-3-methoxyphenyl)propanoyl-CoA (EC 4.2.1.101)
   enzyme: hydroxycinnamoyl-CoA hydratase lyase [Capsicum], encoded by HCHL; evidence: PMID 15918882. Note: This gene is predicted to be present and functional in capsaicin biosynthesis of Capsicum and experimental proof is still awaited.
3. 3-hydroxy-3-(4-hydroxy-3-methoxyphenyl)propanoyl-CoA => acetyl-CoA + vanillin (EC 4.1.2.41)
   enzyme: hydroxycinnamoyl-CoA hydratase lyase [Capsicum], encoded by HCHL; evidence: PMID 15918882. Note: This gene is predicted to be present and functional in capsaicin biosynthesis of Capsicum and experimental proof is still awaited.
4. L-alanine + vanillin <=> pyruvate + vanillylamine (EC 2.6.1.119)
   enzyme: putative aminotransferase [Capsicum chinense], encoded by pAMT. Note: A cDNA clone was isolated from habanero Capsicum chinense fruit placenta. The transcripts accumulation was shown to be placental-specific. The molecular weight of the protein was determined at 50.7 kDa. All seven conserved domains of class-III pyridoxal-phosphate-dependent aminotransferases are present in the pAMT chile clone. The conversion of vanillin to vanillylamine by pAMT is suggested but remains to be confirmed.
5. 2 malonyl-[acp] + isobutanoyl-CoA + 9 NADPH + 10 H+ => (E)-8-methylnon-6-enoate + 2 ACP + coenzyme A + 5 H2O + 9 NADP+ (EC 2.3.1)
   enzyme: fatty acid synthase [Capsicum], encoded by G-10301; evidence: PMID 12810854. Note: A fatty acid synthase (FAS) complex has been identified in the chilli fruit that carries out the biosynthesis of capsaicinoids. The cDNA clones for subunits Kas, Acl and Fat were isolated from Capsicum. The transcription of these genes was placental-specific and RNA abundance was positively correlated with degree of pungency. Transcripts of the Acl gene accumulate in placenta and fruit wall of immature fruit, especially the fruit wall. Acl transcripts abundance is correlated with the pungency levels of species. The serine residue at the active site is in a well conserved motif, GLADSLD found in chilli and other plants. The molecular weight of the protein was determined at 13.9 kDa.
6. (E)-8-methylnon-6-enoate + coenzyme A + ATP => (E)-8-methylnon-6-enoyl-CoA + ADP + phosphate (EC 6.2.1.3)
   no enzyme is linked to this step in the database
7. (E)-8-methylnon-6-enoyl-CoA + vanillylamine => capsaicin + coenzyme A + H+ (EC 2.3.2.35)
   enzyme: capsaicin synthase [Capsicum frutescens], encoded by csy1; evidence: PMID 16938870. Note: A cDNA clone was isolated from placental tissue of Capsicum frutescens. The cDNA was recombinantly expressed in E.coli and the protein molecular weight of the protein was determined at 36.2 kDa. The protein was shown to catalyze the condenzation of vanillylamine and a phenyl propanoid pathway intermediate.

Genes (12): G-27147, ROMT-15, CCoAOMT1, CAMT_MEDSA, CCoAOMT, AT1G67990, AT4G26220, Lus10019841.g, HCHL, pAMT, G-10301, csy1
